Organism: Shigella boydii serotype 18 (strain CDC 3083-94 / BS512)

Sub-pathway: D-glyceraldehyde 3-phosphate and acetaldehyde from 2-deoxy-alpha-D-ribose 1-phosphate
Step 1 of 2: Phosphopentomutase, gene deoB (SbBS512_E4930), UniProt B2TZR6, EC 5.4.2.7
  2-deoxy-alpha-D-ribose 1-phosphate = 2-deoxy-D-ribose 5-phosphate [RHEA:27658]
  alpha-D-ribose 1-phosphate = D-ribose 5-phosphate [RHEA:18793]
  Cofactors: Mn(2+)
  Location: Cytoplasm
  Function: Isomerase that catalyzes the conversion of deoxy-ribose 1-phosphate (dRib-1-P) and ribose 1-phosphate (Rib-1-P) to deoxy-ribose 5-phosphate (dRib-5-P) and ribose 5-phosphate (Rib-5-P), respectively.
  Evidence for the pathway: by sequence model
Step 2 of 2: Deoxyribose-phosphate aldolase, gene deoC (SbBS512_E4928), UniProt B2TZR4, EC 4.1.2.4
  2-deoxy-D-ribose 5-phosphate = D-glyceraldehyde 3-phosphate + acetaldehyde [RHEA:12821]
  Location: Cytoplasm
  Evidence for the pathway: by sequence model

Pathway: 2-deoxy-D-ribose 1-phosphate degradation (carbohydrate degradation) in Shigella boydii serotype 18 (strain CDC 3083-94 / BS512).
